bucindolol
Type: synthetic organic

Targets:
β1-adrenoceptor [ADRB1] (agonist, partial agonist; pKi 9.1-9.6; human; PMID 20590599, 21865315, 24250787, 41485077, 41289653)
β1-adrenoceptor [ADRB1] (agonist, partial agonist; pEC50 9.1-9.5; human; PMID 20590599, 21865315, 24250787, 41485077, 41289653)
β1-adrenoceptor [ADRB1] (antagonist, partial agonist; pKi 9.2-9.6; human; PMID 20590599, 21865315, 24250787, 41485077, 41289653)
β2-adrenoceptor [ADRB2] (agonist, partial agonist; pEC50 9.4-9.8; human; PMID 20590599, 41485077, 41289653)
β2-adrenoceptor [ADRB2] (agonist, partial agonist; pKi 10.0-10.3; human; PMID 9131260, 20590599, 21865315, 41485077, 41289653)
β2-adrenoceptor [ADRB2] (antagonist, partial agonist; pKi 10.0-10.2; human; PMID 20590599, 21865315, 41485077, 41289653)
β3-adrenoceptor [ADRB3] (agonist, partial agonist; pEC50 8.2; human; PMID 7921620, 21152092, 20590599, 7557816)
β3-adrenoceptor [ADRB3] (agonist, partial agonist; pKi 7.6-8.0; human; PMID 7921620, 21152092, 20590599, 7557816)
β3-adrenoceptor [Adrb3] (agonist, partial agonist; pKi 7.7; mouse; PMID 7921620)
β3-adrenoceptor [Adrb3] (agonist, partial agonist; pEC50 7.4; mouse; PMID 7921620)
β3-adrenoceptor [Adrb3] (antagonist, partial agonist; pKi 7.7; mouse; PMID 7921620)
β3-adrenoceptor [ADRB3] (antagonist, partial agonist; pKi 7.6-8.0; human; PMID 21152092, 20590599, 7557816)